# zinc finger and BTB domain-containing protein 47
KEGG ortholog K10518
Symbol: ZBTB47

Functional classification
- KEGG Orthology (KO) > Brite Hierarchies > Protein families: genetic information processing > Transcription factors
- KEGG Orthology (KO) > Brite Hierarchies > Protein families: genetic information processing > Ubiquitin system
- Transcription factors > Eukaryotic type > Zinc finger > Cys2His2 BTB-ZF factors
- Ubiquitin system > Ubiquitin ligases (E3) > Multi subunit Ring-finger type E3 > Cul3 complex > Adoptor and target recognizing subunit (BTB)

Genes in model organisms
- Homo sapiens (human): ZBTB47
- Mus musculus (house mouse): Zbtb47
- Rattus norvegicus (rat): Zbtb47
- Danio rerio (zebrafish): zbtb47a

References
- Kumar R et al. CBFA2T3-ZNF651, like CBFA2T3-ZNF652, functions as a transcriptional corepressor complex. FEBS Lett 584:859-64 (2010) doi:10.1016/j.febslet.2010.01.047
